MRPS31 (mitochondrial ribosomal protein S31)
Signalling relations curated in SPIKE. Organism: Homo sapiens.

- Interacts with: EIF6 (IP) [PMID 16169070]; ITGB3BP (Y2H) [PMID 16169070, 17145710]